2-cyano-3-hydroxy-N-(4-(trifluoromethyl)phenyl)-2-hepten-6-ynamide
Mus musculus, Comparative Toxicogenomics Database, MeSH C115284

Interactions in context:
- 2-cyano-3-hydroxy-N-(4-(trifluoromethyl)phenyl)-2-hepten-6-ynamide inhibits the reaction [Ubiquinone affects the reaction [DHODH protein results in increased oxidation of 4,5-dihydroorotic acid]] (PMID 11248707)
